Curated chemical-gene interactions, Comparative Toxicogenomics Database
Organism: Rattus norvegicus

Interactions in context:
- the compound promotes the reaction [Streptozocin results in increased expression of IL6 protein] (PMID 18999900)
- the compound promotes the reaction [Streptozocin results in increased expression of TNF protein] (PMID 18999900)

Compound: SMe1EC2 (MeSH C534359)
